Organism: Gossypium barbadense (Sea Island cotton) (Hibiscus barbadensis)

Sub-pathway: malonyl-CoA from acetyl-CoA
Step 1 of 1: Acetyl-coenzyme A carboxylase carboxyl transferase subunit beta, chloroplastic, gene accD, UniProt A0ZZ44, EC 2.1.3.15
  N(6)-carboxybiotinyl-L-lysyl-[protein] + acetyl-CoA = N(6)-biotinyl-L-lysyl-[protein] + malonyl-CoA [RHEA:54728]
  Cofactors: Zn(2+)
  Location: Plastid, chloroplast stroma
  Evidence for the pathway: by sequence model

Pathway: malonyl-CoA biosynthesis (lipid metabolism) in Gossypium barbadense (Sea Island cotton) (Hibiscus barbadensis).
